# dishevelled associated activator of morphogenesis
KEGG ortholog K04512
Symbol: DAAM

[Pathways]
  Wnt signaling pathway (map04310)
  Cadherin signaling (map04519)
  Cytoskeleton in muscle cells (map04820)

[Diseases]
  Nephrotic syndrome (H01657)

[Functional classification]
  KEGG Orthology (KO) > Brite Hierarchies > Protein families: signaling and cellular processes > Cytoskeleton proteins
  KEGG Orthology (KO) > Brite Hierarchies > Protein families: signaling and cellular processes > Exosome
  Cytoskeleton proteins > Eukaryotic cytoskeleton proteins > Actin filaments / Microfilaments > Actin-binding proteins > Formins
  Exosome > Exosomal proteins > Exosomal proteins of other cancer cells

[Genes in model organisms]
  Homo sapiens (human): DAAM1, DAAM2
  Mus musculus (house mouse): Daam1, Daam2
  Drosophila melanogaster (fruit fly): DAAM
  Caenorhabditis elegans (nematode): daam-1
  Rattus norvegicus (rat): Daam1, Daam2
  Danio rerio (zebrafish): daam1a, daam1b, daam2

[References]
  Aspenstrom P et al. The diaphanous-related formin DAAM1 collaborates with the Rho GTPases RhoA and Cdc42, CIP4 and Src in regulating cell morphogenesis and actin dynamics. Exp Cell Res 312:2180-94 (2006) doi:10.1016/j.yexcr.2006.03.013
